Source: MetaCyc pathway diagram

Processes:
1. GDP-α-D-mannose + 2 NAD+ + H2O => GDP-α-D-mannuronate + 3 H+ + 2 NADH
   catalysed by: AlgD; 0164_0053 (inhibited by p-chloromercuribenzoate, Cu2+); GDP-mannose dehydrogenase
2. GDP-α-D-mannuronate => mannuronan + H+ + GDP
   catalysed by: mannuronosyl transferase; mannuronosyl transferase (PA3541, PA3542) (needs or is activated by c-di-GMP)
3. mannuronan [outer membrane-bounded periplasmic space] => alginate [outer membrane-bounded periplasmic space]
   catalysed by: AlgG; mannuronan C5 epimerase; Epi

This is the pathway alginate biosynthesis I (algal)

Identifier: PWY-6073
